Rps6ka3: innate immunity interactions
Curated in InnateDB. Organism: Mus musculus.

CDKN1B interacts with Rps6ka3 (physical association). anti tag coimmunoprecipitation, kidney cell line, PMID 14504289
Phosphorylation of CDKN1B by Rps6ka3 (phosphorylation reaction; Rps6ka3 as enzyme, CDKN1B as enzyme target). in-gel kinase assay, PMID 14504289